Acetyl-CoA biosynthesis in Bacillus cytotoxicus (strain DSM 22905 / CIP 110041 / 391-98 / NVH 391-98)

Class: Metabolic intermediate biosynthesis

Sub-pathway: acetyl-CoA from acetate
Step 1 of 2: Acetate kinase, gene ackA (Bcer98_3310), UniProt A7GTR9, EC 2.7.2.1
  acetate + ATP = acetyl phosphate + ADP [RHEA:11352]
  Cofactors: Mg(2+), Mn(2+)
  Location: Cytoplasm
  Evidence for the pathway: by sequence model
